Wdtc1 (MGI:MGI:2685541)
Organism: Mus musculus
Type: Gene Ontology causal activity model

Annotated activities:
- Wdtc1 has enzyme inhibitor activity [PMID 17767906]
- Wdtc1 has histone binding; input H2bc21 [PMID 17767906]
- Wdtc1 has histone binding [PMID 17767906]
- Wdtc1 has histone deacetylase binding; input Hdac3 [PMID 17767906]
- Wdtc1 acts causally upstream of or within regulation of cell size [PMID 17767906]
- Wdtc1 acts causally upstream of or within negative regulation of transcription by RNA polymerase II [PMID 17767906]
- Wdtc1 acts causally upstream of or within in utero embryonic development [PMID 17767906]
- Wdtc1 acts causally upstream of or within intracellular chemical homeostasis [PMID 17767906]
- Wdtc1 acts causally upstream of or within cellular response to insulin stimulus [PMID 17767906]
- Wdtc1 acts causally upstream of or within multicellular organism growth [PMID 17767906]
- Wdtc1 acts causally upstream of or within negative regulation of fatty acid biosynthetic process [PMID 17767906]
- Wdtc1 acts causally upstream of or within glucose metabolic process [PMID 17767906]
Other statements:
- Wdtc1 (located in cytosol) [PMID 17767906]
- Wdtc1 (located in nucleus) [PMID 17767906]